Pathway figure: Genome-Wide Association Study of New-Onset Atrial Fibrillation after Coronary Artery Bypass Grafting Surgery
Paper: Genome-Wide Association Study of New-Onset Atrial Fibrillation after Coronary Artery Bypass Grafting Surgery. Miklos D. Kertai, et al. Am Heart J. ;170(3):580-90.e28. PMC4809141, F3

Caption: AP-1, activator protein-1; CALM, calmodulin; CBP, cAMP response element-binding protein; CD14, cluster of differentiation; HMGIY, high-mobility group protein; Iκ-B, inhibitor of kappaB protein; IFNγ, interferon gamma; IFNGR, interferon-gamma receptor; IκB-NFκB, inhibitor of kappaB protein-NFkappaB; IKK, inhibitor-of-kappaB-protein kinase; iNOS, inducible nitric oxide synthase; IRAK, interleukin-1 receptor-associated kinase; IRF1, interferon regulatory factor-1; JAK, janus kinase; LBP, lipopolysaccharide binding protein; LPS, lipopolysaccharide; LY96, lymphocyte antigen 96; MyD88, myeloid differentiation primary response 88; NF-κB, nuclear factor-kappaB; NO, nitric oxide; p38MAPK, p38 mitogen-activated protein kinase; STAT1, signal transducer and activator of transcription 1; STAT1 dimer, signal transducer and activator of transcription 1 dimer; TAB1, transforming growth factor-beta activated kinase 1; TLR4, toll-like receptor 4; TRAF6, tumor necrosis factor receptor-associated factor 6.
